Pathway: AMP biosynthesis via salvage pathway
Organism: Bacillus cereus (strain ATCC 14579 / DSM 31 / CCUG 7414 / JCM 2152 / NBRC 15305 / NCIMB 9373 / NCTC 2599 / NRRL B-3711)

Class: Purine metabolism

Sub-pathway: AMP from ADP
Step 1 of 1: Adenylate kinase, gene adk (BC_0152), UniProt Q81J22, EC 2.7.4.3
  AMP + ATP = 2 ADP [RHEA:12973]
  Location: Cytoplasm
  Evidence for the pathway: by sequence model

Sub-pathway: AMP from adenine
Step 1 of 1: Adenine phosphoribosyltransferase, gene apt (BC_4402), UniProt Q817X3, EC 2.4.2.7
  AMP + diphosphate = 5-phospho-alpha-D-ribose 1-diphosphate + adenine [RHEA:16609]
  Location: Cytoplasm
  Function: Catalyzes a salvage reaction resulting in the formation of AMP, that is energically less costly than de novo synthesis.
  Evidence for the pathway: by sequence model
